Pathway: 7-cyano-7-deazaguanine biosynthesis
Organism: Shigella flexneri serotype 5b (strain 8401)

Class: Purine metabolism

Member: 7-cyano-7-deazaguanine synthase, gene queC (SFV_0418), UniProt Q0T7D9, EC 6.3.4.20
  7-carboxy-7-carbaguanine + NH4(+) + 2 ATP => 7-cyano-7-carbaguanine + 2 AMP + 2 diphosphate + 2 H(+) [RHEA:27982]
  7-carboxy-7-carbaguanine + ATP + H(+) => 7-carboxyadenylyl-7-carbaguanine + diphosphate [RHEA:85175]
  7-carboxyadenylyl-7-carbaguanine + NH4(+) => 7-amido-7-carbaguanine + AMP + 2 H(+) [RHEA:85179]
  7-amido-7-carbaguanine + ATP => 7-iminomethyladenylyl-7-carbaguanine + diphosphate [RHEA:85183]
  7-iminomethyladenylyl-7-carbaguanine => 7-cyano-7-carbaguanine + AMP + H(+) [RHEA:85187]
  Cofactors: Zn(2+)
  Function: Catalyzes the ATP-dependent conversion of 7-carboxy-7-deazaguanine (CDG) to 7-cyano-7-deazaguanine (preQ(0)).
  Evidence for the pathway: by sequence model
